Other reactions (pathway) (part 8 of 11)

ModelSEED model template for archaea, version 6. Each reaction is followed by the functional roles that bring it into a model.

H2O + D-mannose-6-phosphate => Phosphate + D-Mannose (rxn08948; gapfilling)
H2O + dIMP => Phosphate + Deoxyinosine (rxn09010; gapfilling)
  requires: Nucleotidase YfbR, HD superfamily
H2O + dITP => Phosphate + H+ + dIDP (rxn09011; gapfilling)
H2O + dATP => PPi + 2 H+ + dAMP (rxn09013; gapfilling)
H2O + GTP => Guanosine + Triphosphate (rxn09016; gapfilling)
4 H+ + core oligosaccharide lipid A + (O16 antigen)x4 undecaprenyl diphosphate <=> Bactoprenyl diphosphate + (O16 antigen)x4 core oligosaccharide lipid A (rxn09021; gapfilling)
2 O16 antigen undecaprenyl diphosphate <=> Bactoprenyl diphosphate + (O16 antigen)x2 undecaprenyl diphosphate (rxn09022; gapfilling)
  requires: O-antigen polymerase
(O16 antigen)x2 undecaprenyl diphosphate + O16 antigen undecaprenyl diphosphate <=> Bactoprenyl diphosphate + (O16 antigen)x3 undecaprenyl diphosphate (rxn09023; gapfilling)
  requires: regulator of length of O-antigen component of lipopolysaccharide chains
(O16 antigen)x3 undecaprenyl diphosphate + O16 antigen undecaprenyl diphosphate <=> Bactoprenyl diphosphate + (O16 antigen)x4 undecaprenyl diphosphate (rxn09024; gapfilling)
  requires: regulator of length of O-antigen component of lipopolysaccharide chains
Acetyl-CoA + rhamanosyl-N-acetylglucosamyl-undecaprenyl diphosphate => CoA + O-acetyl-rhamanosyl-N-acetylglucosamyl-undecaprenyl diphosphate (rxn09025; gapfilling)
UDP-D-galacto-1,4-furanose + glucosyl-O-acetyl-rhamanosyl-N-acetylglucosamyl-undecaprenyl diphosphate <=> UDP + galactofuranosyl-glucosyl-O-acetyl-rhamanosyl-N-acetylglucosamyl-undecaprenyl diphosphate (rxn09027; gapfilling)
UDP-glucose + O-acetyl-rhamanosyl-N-acetylglucosamyl-undecaprenyl diphosphate <=> UDP + glucosyl-O-acetyl-rhamanosyl-N-acetylglucosamyl-undecaprenyl diphosphate (rxn09028; gapfilling)
UDP-glucose + galactofuranosyl-glucosyl-O-acetyl-rhamanosyl-N-acetylglucosamyl-undecaprenyl diphosphate <=> UDP + O16 antigen undecaprenyl diphosphate (rxn09029; gapfilling)
Octadecenoyl-CoA <=> (2E)-Octadecenoyl-CoA (rxn09038; gapfilling)
S-Adenosyl-L-methionine + 2-Octaprenyl-6-methoxy-1,4-benzoquinol <=> S-Adenosyl-homocysteine + H+ + 2-Octaprenyl3-methyl-6-methoxy- 1,4-benzoquinol (rxn09039; gapfilling)
  requires: 2-methoxy-6-polyprenyl-1,4-benzoquinol methylase (EC 2.1.1.201)
0.5 O2 + 2-Octaprenyl3-methyl-6-methoxy- 1,4-benzoquinol => 2-Octaprenyl-3-methyl-5-hydroxy-6-methoxy-1,4-benzoquinol (rxn09040; gapfilling)
3 H2O + 2 ATP + NAD + 2-Octaprenyl3-methyl-6-methoxy- 1,4-benzoquinol => NADH + 2 ADP + 2 Phosphate + 3 H+ + 2-Octaprenyl-3-methyl-5-hydroxy-6-methoxy-1,4-benzoquinol (rxn09041; gapfilling)
H2O + 1,2-didodecanoyl-sn-glycerol 3-phosphate => Phosphate + H+ + 1,2-Diacyl-sn-glycerol didodecanoyl (rxn09062; gapfilling)
H2O + 1,2-ditetradecanoyl-sn-glycerol 3-phosphate => Phosphate + H+ + 1,2-Diacyl-sn-glycerol ditetradecanoyl (rxn09063; gapfilling)
H2O + 1,2-ditetradec-7-enoyl-sn-glycerol 3-phosphate => Phosphate + H+ + 1,2-Diacyl-sn-glycerol ditetradec-7-enoyl (rxn09064; gapfilling)
H2O + 1,2-dihexadecanoyl-sn-glycerol 3-phosphate => Phosphate + H+ + 1,2-Diacyl-sn-glycerol dihexadecanoyl (rxn09065; gapfilling)
H2O + 1,2-dihexadec-9-enoyl-sn-glycerol 3-phosphate => Phosphate + H+ + 1,2-Diacyl-sn-glycerol dihexadec-9-enoyl (rxn09066; gapfilling)
H2O + 1,2-dioctadecanoyl-sn-glycerol 3-phosphate => Phosphate + H+ + 1,2-Diacyl-sn-glycerol dioctadecanoyl (rxn09067; gapfilling)
H2O + 1,2-dioctadec-11-enoyl-sn-glycerol 3-phosphate => Phosphate + H+ + 1,2-Diacyl-sn-glycerol dioctadec-11-enoyl (rxn09068; gapfilling)
3-phosphoadenylylsulfate + glutaredoxin (reduced) <=> Adenosine 3-5-bisphosphate + H+ + Sulfite + glutaredoxin (oxidized) (rxn09069; gapfilling)
  requires: Glutaredoxin 2 OR Glutaredoxin 1 OR Glutaredoxin 3 (Grx3)
NAD + Pyridoxine phosphate <=> NADH + Pyridoxal phosphate + H+ (rxn09071; gapfilling)
NAD + 4-(Phosphonooxy)-threonine + 1-deoxy-D-xylulose5-phosphate => 2 H2O + NADH + Phosphate + CO2 + H+ + Pyridoxine phosphate (rxn09072; gapfilling)
2 H+ + kdo2-lipid a + phosphatidylethanolamine dihexadec-9enoyl <=> 1,2-Diacyl-sn-glycerol dihexadec-9-enoyl + phosphoethanolamine KDO(2)-lipid (A) (rxn09082; gapfilling)
2 H+ + kdo2-lipid a + phosphatidylethanolamine dioctadec-11-enoyl <=> 1,2-Diacyl-sn-glycerol dioctadec-11-enoyl + phosphoethanolamine KDO(2)-lipid (A) (rxn09083; gapfilling)
6 H2O + Phytate => 6 Phosphate + 6 H+ + L-Inositol (rxn09119; gapfilling)
Succinate + Propionyl-CoA <=> Succinyl-CoA + Propionate (rxn09174; gapfilling)
  requires: Propionyl-CoA:succinyl-CoA transferase
1.5 O2 + ProtoporphyrinogenIX => 3 H2O + Protoporphyrin (rxn09179; gapfilling)
2 O2 + Ubiquinol-8 => 2 H+ + 2 O2- + Ubiquinone-8 (rxn09219; gapfilling)
2 O2 + Menaquinol 8 => 2 H+ + 2 O2- + Menaquinone 8 (rxn09220; gapfilling)
ATP + H+ + Ribose 1-phosphate => ADP + Ribose 1,5-bisphosphate (rxn09221; gapfilling)
H2O + ribose-5-phosphate => Phosphate + D-Ribose (rxn09222; gapfilling)
ADP + glutaredoxin (reduced) <=> H2O + dADP + glutaredoxin (oxidized) (rxn09231; gapfilling)
  requires: Glutaredoxin 2 OR Glutaredoxin 1
GDP + glutaredoxin (reduced) <=> H2O + dGDP + glutaredoxin (oxidized) (rxn09232; gapfilling)
  requires: Glutaredoxin 3 (Grx3)
CDP + glutaredoxin (reduced) <=> H2O + dCDP + glutaredoxin (oxidized) (rxn09233; gapfilling)
  requires: Glutaredoxin 2 OR Glutaredoxin 1
UDP + glutaredoxin (reduced) <=> H2O + dUDP + glutaredoxin (oxidized) (rxn09234; gapfilling)
  requires: Glutaredoxin 2 OR Glutaredoxin 1 OR Glutaredoxin 3 (Grx3)
ATP + flavodoxin (reduced) => H2O + dATP + flavodoxin (oxidized) (rxn09235; gapfilling)
GTP + flavodoxin (reduced) => H2O + dGTP + flavodoxin (oxidized) (rxn09236; gapfilling)
CTP + flavodoxin (reduced) => H2O + dCTP + flavodoxin (oxidized) (rxn09237; gapfilling)
UTP + flavodoxin (reduced) => H2O + dUTP + flavodoxin (oxidized) (rxn09238; gapfilling)
ATP + L-Serine + H+ => PPi + L-seryl-AMP (rxn09245; gapfilling)
Tetradecenoyl-CoA <=> H+ + (2E)-Tetradecenoyl-CoA (rxn09288; gapfilling)
H2O + UDP-N-acetyl-D-galactosamine <=> H+ + UMP + N-Acetyl-D-galactosamine 1-phosphate (rxn09340; gapfilling)
H2O + UDP-galactose <=> 2 H+ + UMP + D-Galactose 1-phosphate (rxn09348; gapfilling)
NAD + UDPglucuronate => NADH + CO2 + UDP-4-keto-pyranose (rxn09351; gapfilling)
L-Glutamate + UDP-4-keto-pyranose <=> 2-Oxoglutarate + uridine 5''-diphospho- (rxn09354; gapfilling)
H2O + UDPglucuronate <=> H+ + UMP + D-Glucuronate 1-phosphate (rxn09355; gapfilling)
ATP + UDP-MurNAc + L-alanine-D-glutamate-meso-2,6-diaminoheptanedioate => ADP + Phosphate + H+ + UDP-N-acetylmuramoyl-L-alanyl-D-gamma-glutamyl-meso-2-6-diaminopimelate (rxn09358; gapfilling)
H2O + UDP-N-acetylmuramoyl-L-alanyl-D-gamma-glutamyl-meso-2,6-diaminopimelate-D-alanine <=> D-Alanine + UDP-N-acetylmuramoyl-L-alanyl-D-gamma-glutamyl-meso-2-6-diaminopimelate (rxn09359; gapfilling)
  requires: Muramoyltetrapeptide carboxypeptidase (EC 3.4.17.13)
ATP + UDP-MurNAc + L-alanine-D-glutamate-meso-2,6-diaminoheptanedioate-D-alanine => ADP + Phosphate + H+ + UDP-N-acetylmuramoyl-L-alanyl-D-gamma-glutamyl-meso-2,6-diaminopimelate-D-alanine (rxn09360; gapfilling)
  requires: UDP-N-acetylmuramate:L-alanyl-gamma-D-glutamyl-meso-diaminopimelate ligase (EC 6.3.2.-)
H2O + undecaprenyl phosphate-4-amino-4-formyl-L-arabinose <=> Formate + H+ + undecaprenyl phosphate-4-amino-4-deoxy-L-arabinose (rxn09363; gapfilling)
UDP-glucose + glycogen(n-1) <=> UDP + Glycogen (rxn09398; gapfilling)
6 NADPH + Acetyl-CoA + 8 H+ + 3 Malonyl-CoA => 2 H2O + 6 NADP + 4 CoA + 3 CO2 + octanoate (rxn09420; gapfilling)
6 NADPH + Acetyl-CoA + 9 H+ + 3 Malonyl-CoA => 3 H2O + 6 NADP + 3 CoA + 3 CO2 + Octanoyl-CoA (rxn09421; gapfilling)
6 NADPH + 6 H+ + 3 Malonyl-acyl-carrierprotein- + Acetyl-ACP => 3 H2O + 6 NADP + 3 CO2 + Octanoyl-ACP + 3 ACP (rxn09422; gapfilling)
2 NADPH + 3 H+ + Malonyl-CoA + tetracosanoate => H2O + 2 NADP + CoA + CO2 + hexacosanoate (rxn09423; gapfilling)
6 NADPH + 9 H+ + 3 Malonyl-CoA + ocdca => 3 H2O + 6 NADP + 3 CoA + 3 CO2 + tetracosanoate (rxn09424; gapfilling)
4 NADPH + 2 O2 + 4 H+ + Malonyl-acyl-carrierprotein- + Palmitoyl-ACP => 5 H2O + 4 NADP + CO2 + ACP + Octadecynoyl-ACP (rxn09425; gapfilling)
3 NADPH + O2 + 3 H+ + Malonyl-acyl-carrierprotein- + Palmitoyl-ACP => 3 H2O + 3 NADP + CO2 + ACP + Octadecenoyl-ACP (rxn09426; gapfilling)
2 NADPH + 3 H+ + Malonyl-CoA + Palmitoyl-CoA => H2O + 2 NADP + CoA + CO2 + strcoa (rxn09427; gapfilling)
2 NADPH + 2 H+ + Malonyl-acyl-carrierprotein- + Palmitoyl-ACP => H2O + 2 NADP + CO2 + ACP + Octadecanoyl-ACP (rxn09428; gapfilling)
2 NADPH + 3 H+ + Malonyl-CoA + Palmitate => H2O + 2 NADP + CoA + CO2 + ocdca (rxn09429; gapfilling)
3 NADPH + O2 + 2 H+ + Myristoyl-ACP + Malonyl-acyl-carrierprotein- => 3 H2O + 3 NADP + CO2 + ACP + Hexadecenoyl-ACP (rxn09430; gapfilling)
2 NADPH + 3 H+ + Malonyl-CoA + Myristoyl-CoA => H2O + 2 NADP + CoA + CO2 + Palmitoyl-CoA (rxn09431; gapfilling)
2 NADPH + H+ + Myristoyl-ACP + Malonyl-acyl-carrierprotein- => H2O + 2 NADP + CO2 + ACP + Palmitoyl-ACP (rxn09432; gapfilling)
2 NADPH + 3 H+ + Malonyl-CoA + Myristic acid => H2O + 2 NADP + CoA + CO2 + Palmitate (rxn09433; gapfilling)
3 NADPH + O2 + 2 H+ + Dodecanoyl-ACP + Malonyl-acyl-carrierprotein- => 3 H2O + 3 NADP + CO2 + ACP + Tetradecenoyl-ACP (rxn09434; gapfilling)
2 NADPH + 3 H+ + Malonyl-CoA + Lauroyl-CoA => H2O + 2 NADP + CoA + CO2 + Myristoyl-CoA (rxn09435; gapfilling)
2 NADPH + 2 H+ + Dodecanoyl-ACP + Malonyl-acyl-carrierprotein- => H2O + 2 NADP + CO2 + Myristoyl-ACP + ACP (rxn09436; gapfilling)
2 NADPH + 3 H+ + Malonyl-CoA + ddca => H2O + 2 NADP + CoA + CO2 + Myristic acid (rxn09437; gapfilling)
2 NADPH + 3 H+ + Malonyl-CoA + Decanoyl-CoA => H2O + 2 NADP + CoA + CO2 + Lauroyl-CoA (rxn09438; gapfilling)
2 NADPH + 2 H+ + Decanoyl-ACP + Malonyl-acyl-carrierprotein- => H2O + 2 NADP + CO2 + Dodecanoyl-ACP + ACP (rxn09439; gapfilling)
2 NADPH + 3 H+ + Malonyl-CoA + Decanoate => H2O + 2 NADP + CoA + CO2 + ddca (rxn09440; gapfilling)
2 NADPH + 3 H+ + Malonyl-CoA + Octanoyl-CoA => H2O + 2 NADP + CoA + CO2 + Decanoyl-CoA (rxn09441; gapfilling)
2 NADPH + 2 H+ + Octanoyl-ACP + Malonyl-acyl-carrierprotein- => H2O + 2 NADP + CO2 + Decanoyl-ACP + ACP (rxn09442; gapfilling)
2 NADPH + 3 H+ + Malonyl-CoA + octanoate => H2O + 2 NADP + CoA + CO2 + Decanoate (rxn09443; gapfilling)
ATP + CoA + octanoate => PPi + AMP + H+ + Octanoyl-CoA (rxn09444; gapfilling)
ATP + CoA + hexacosanoate => PPi + AMP + Hexacosanoyl-CoA (rxn09445; gapfilling)
ATP + CoA + tetracosanoate => PPi + AMP + Lignoceroyl-CoA (rxn09446; gapfilling)
ATP + CoA + octadecynoate => PPi + AMP + Octadecynoyl-CoA (rxn09447; gapfilling)
ATP + CoA + tetradecenoate => PPi + AMP + Tetradecenoyl-CoA (rxn09451; gapfilling)
ATP + CoA + ddca => PPi + AMP + H+ + Lauroyl-CoA (rxn09452; gapfilling)
ATP + CoA + Decanoate => PPi + AMP + H+ + Decanoyl-CoA (rxn09453; gapfilling)
H2O + Octadecynoyl-ACP => ACP + octadecynoate (rxn09454; gapfilling)
H2O + Octadecenoyl-ACP => ACP + octadecenoate (rxn09455; gapfilling)
NADPH + O2 + H+ + Octadecenoyl-CoA => 2 H2O + NADP + Octadecynoyl-CoA (rxn09457; gapfilling)
NADPH + O2 + 2 H+ + strcoa => 2 H2O + NADP + Octadecenoyl-CoA (rxn09458; gapfilling)
NADPH + O2 + 2 H+ + Palmitoyl-CoA => 2 H2O + NADP + Hexadecenoyl-CoA (rxn09459; gapfilling)
NADPH + O2 + 2 H+ + Myristoyl-CoA => 2 H2O + NADP + Tetradecenoyl-CoA (rxn09460; gapfilling)
NAD + (S)-3-Hydroxyhexacosyl-CoA <=> NADH + H+ + 3-Oxohexacosyl-CoA (rxn09461; gapfilling)
3 H2O + 3 NAD + 3 O2 + 3 CoA + Octanoyl-CoA => 3 NADH + 4 Acetyl-CoA + 3 H2O2 + 3 H+ (rxn09462; gapfilling)
3 H2O + 3 NAD + 3 O2 + 3 CoA + Lignoceroyl-CoA => 3 NADH + 3 Acetyl-CoA + 3 H2O2 + 4 H+ + strcoa (rxn09463; gapfilling)
8 H2O + 8 NAD + 6 O2 + 8 CoA + Octadecynoyl-CoA => 8 NADH + 9 Acetyl-CoA + 6 H2O2 + 9 H+ (rxn09464; gapfilling)
8 H2O + 8 NAD + NADPH + 7 O2 + 8 CoA + Octadecynoyl-CoA => 8 NADH + NADP + 9 Acetyl-CoA + 7 H2O2 + 8 H+ (rxn09465; gapfilling)
8 H2O + 8 NAD + 2 NADPH + 8 O2 + 8 CoA + Octadecynoyl-CoA => 8 NADH + 2 NADP + 9 Acetyl-CoA + 8 H2O2 + 7 H+ (rxn09466; gapfilling)
8 H2O + 8 NAD + 7 O2 + 8 CoA + Octadecenoyl-CoA => 8 NADH + 9 Acetyl-CoA + 7 H2O2 + 9 H+ (rxn09467; gapfilling)
8 H2O + 8 NAD + NADPH + 8 O2 + 8 CoA + Octadecenoyl-CoA => 8 NADH + NADP + 9 Acetyl-CoA + 8 H2O2 + 8 H+ (rxn09468; gapfilling)
7 H2O + 7 NAD + 6 O2 + 7 CoA + Hexadecenoyl-CoA => 7 NADH + 8 Acetyl-CoA + 6 H2O2 + 8 H+ (rxn09469; gapfilling)
7 H2O + 7 NAD + NADPH + 7 O2 + 7 CoA + Hexadecenoyl-CoA => 7 NADH + NADP + 8 Acetyl-CoA + 7 H2O2 + 7 H+ (rxn09470; gapfilling)
6 H2O + 6 NAD + 5 O2 + 6 CoA + Tetradecenoyl-CoA => 6 NADH + 7 Acetyl-CoA + 5 H2O2 + 7 H+ (rxn09471; gapfilling)
6 H2O + 6 NAD + NADPH + 6 O2 + 6 CoA + Tetradecenoyl-CoA => 6 NADH + NADP + 7 Acetyl-CoA + 6 H2O2 + 6 H+ (rxn09472; gapfilling)
H2O + trans-Hexacos-2-enoyl-CoA <=> (S)-3-Hydroxyhexacosyl-CoA (rxn09473; gapfilling)
O2 + Hexacosanoyl-CoA => H2O2 + trans-Hexacos-2-enoyl-CoA (rxn09474; gapfilling)
O2 + H+ + strcoa => H2O2 + (2E)-Octadecenoyl-CoA (rxn09475; gapfilling)
O2 + Palmitoyl-CoA => H2O2 + (2E)-Hexadecenoyl-CoA (rxn09476; gapfilling)
O2 + Myristoyl-CoA => H2O2 + (2E)-Tetradecenoyl-CoA (rxn09477; gapfilling)
O2 + Lauroyl-CoA => H2O2 + (2E)-Dodecenoyl-CoA (rxn09478; gapfilling)
O2 + Decanoyl-CoA => H2O2 + (2E)-Decenoyl-CoA (rxn09479; gapfilling)
CoA + 3-Oxohexacosyl-CoA <=> Acetyl-CoA + Lignoceroyl-CoA (rxn09480; gapfilling)
UTP + N-Acetyl-D-glucosamine1-phosphate => PPi + UDP-N-acetyl-D-galactosamine (rxn09486; gapfilling)
H2O + NADP + L-Glutamate5-semialdehyde <=> NADPH + L-Glutamate + 2 H+ (rxn09487; gapfilling)
Tetrahydrofolate + S-aminomethyldihydrolipoamide => NH3 + 5-10-Methylenetetrahydrofolate + Dihydrolipoamide (rxn09498; gapfilling)
ATP + D-Glucose => ADP + H+ + beta-D-Glucose 6-phosphate (rxn09502; gapfilling)
GDP-mannose + alpha-D-mannosyl-beta-D-mannosyl-diacylchitobiosyldiphosphodolichol <=> GDP + (alpha-D-mannosyl)2-beta-D-mannosyl-diacetylchitobiosyldiphosphodolichol (rxn09506; gapfilling)
GDP-mannose + (alpha-D-mannosyl)3-beta-D-mannosyl-diacetylchitodiphosphodolichol <=> GDP + (alpha-D-Mannosyl)4-beta-D-mannosyl-diacetylchitobiosyldiphosphodolichol (rxn09508; gapfilling)
GDP-mannose + (alpha-D-mannosyl)2-beta-D-mannosyl-diacetylchitobiosyldiphosphodolichol <=> GDP + (alpha-D-mannosyl)3-beta-D-mannosyl-diacetylchitodiphosphodolichol (rxn09509; gapfilling)
H2O + dGTP => Phosphate + H+ + dGDP (rxn09516; gapfilling)
H2O + dGDP => Phosphate + 2 H+ + dGMP (rxn09517; gapfilling)
L-Alanine + GSH <=> Cys-Gly + 5-L-Glutamyl-L-alanine (rxn09521; gapfilling)
FADH2 + Ubiquinone-6 <=> FAD + H+ + Ubiquinol-6 (rxn09522; gapfilling)
H2O + 3',5'-Cyclic CMP <=> CMP + H+ (rxn09559; gapfilling)
GDP + GTP => Phosphate + H+ + GppppG (rxn09564; gapfilling)
ADP + GTP => Phosphate + H+ + P1-(5'-adenosyl),P4-(5'-guanosyl) tetraphosphate (rxn09565; gapfilling)
NAD + GSH + Formaldehyde <=> NADH + H+ + S-Formylglutathione (rxn09567; gapfilling)
0.5 O2 + 2-Octaprenylphenol (5 repeating units) => 2-Octaprenyl-6-hydroxyphenol (5 repeating units) (rxn09568; gapfilling)
0.5 O2 + 2-Octaprenyl-6-methoxyphenol (5 repeating units) => 2-Octaprenyl-6-methoxy-1,4-benzoquinol (5 repeating units) (rxn09570; gapfilling)
0.5 O2 + 2-Octaprenyl3-methyl-6-methoxy-1,4-benzoquinol (5 repeating units) => 2-Octaprenyl-3-methyl-5-hydroxy-6-methoxy-1,4-benzoquinol (5 repeating units) (rxn09571; gapfilling)
S-Adenosyl-L-methionine + 2-Octaprenyl-6-methoxy-1,4-benzoquinol (5 repeating units) <=> S-Adenosyl-homocysteine + H+ + 2-Octaprenyl3-methyl-6-methoxy-1,4-benzoquinol (5 repeating units) (rxn09572; gapfilling)
S-Adenosyl-L-methionine + 2-Octaprenyl-6-hydroxyphenol (5 repeating units) <=> S-Adenosyl-homocysteine + H+ + 2-Octaprenyl-6-methoxyphenol (5 repeating units) (rxn09573; gapfilling)
S-Adenosyl-L-methionine + 2-Octaprenyl-3-methyl-5-hydroxy-6-methoxy-1,4-benzoquinol (5 repeating units) <=> S-Adenosyl-homocysteine + H+ + Ubiquinol-6 (rxn09575; gapfilling)
ATP + Phytosphingosine => ADP + Phytosphingosine 1-phosphate (rxn09578; gapfilling)
H2O + Phytosphingosine 1-phosphate => Phosphate + H+ + Phytosphingosine (rxn09579; gapfilling)
Phytosphingosine 1-phosphate <=> H+ + Phosphoethanolamine + 2-Hydroxy-hexadecanal (rxn09581; gapfilling)
NADPH + O2 + H+ + Ceramide-2 Phytosphingosine:n-C26:0) => H2O + NADP + Ceramide-3 Phytosphingosine:n-C26:0OH) (rxn09600; gapfilling)
NADPH + O2 + H+ + Ceramide-2 Phytosphingosine:n-C24:0) => H2O + NADP + Ceramide-3 Phytosphingosine:n-C24:0OH) (rxn09601; gapfilling)
Phytosphingosine + Hexacosanoyl-CoA => CoA + 2 H+ + Ceramide-2 Phytosphingosine:n-C26:0) (rxn09602; gapfilling)
Phytosphingosine + Lignoceroyl-CoA => CoA + 2 H+ + Ceramide-2 Phytosphingosine:n-C24:0) (rxn09603; gapfilling)
NADPH + O2 + H+ + Ceramide-1 Sphinganine:n-C26:0) => H2O + NADP + Ceramide-2' Sphinganine:n-C26:0OH) (rxn09604; gapfilling)
NADPH + O2 + H+ + Ceramide-1 Sphinganine:n-C24:0) => H2O + NADP + Ceramide-2' Sphinganine:n-C24:0OH) (rxn09605; gapfilling)
Sphinganine + Hexacosanoyl-CoA => CoA + 2 H+ + Ceramide-1 Sphinganine:n-C26:0) (rxn09606; gapfilling)
Sphinganine + Lignoceroyl-CoA => CoA + 2 H+ + Ceramide-1 Sphinganine:n-C24:0) (rxn09607; gapfilling)
NADPH + O2 + H+ + Ceramide-1 Sphinganine:n-C26:0) => H2O + NADP + Ceramide-2 Phytosphingosine:n-C26:0) (rxn09608; gapfilling)
NADPH + O2 + H+ + Ceramide-1 Sphinganine:n-C24:0) => H2O + NADP + Ceramide-2 Phytosphingosine:n-C24:0) (rxn09609; gapfilling)
GTP + Mevalonic acid => GDP + H+ + 5-phosphomevalonate (rxn09615; gapfilling)
O2 + S-Adenosyl-L-methionine + Zymosterol => 2 H2O + S-Adenosyl-homocysteine + H+ + 5,7,22,24(28)-Ergostatetraenol (rxn09619; gapfilling)
3 NADPH + 3 O2 + 2 H+ + 4,4-dimethylzymosterol => 4 H2O + 3 NADP + intermediate-methylzymosterol-I (rxn09622; gapfilling)
NADPH + H+ + zymosterol intermediate 2 <=> NADP + Zymosterol (rxn09623; gapfilling)
NAD + intermediate-methylzymosterol-I => NADH + CO2 + intermediate-methylzymosterol-II (rxn09626; gapfilling)
NADPH + H+ + 4,4-dimethylcholesta-8,14,24-trienol <=> NADP + 4,4-dimethylzymosterol (rxn09629; gapfilling)
2 H2O + TPP => 2 Phosphate + 2 H+ + Thiamin (rxn09632; gapfilling)
ATP + NADH + L-2-Aminoadipate => NAD + PPi + AMP + 2-Aminoadipate 6-semialdehyde (rxn09637; gapfilling)
ATP + NADPH + L-2-Aminoadipate => NADP + PPi + AMP + 2-Aminoadipate 6-semialdehyde (rxn09638; gapfilling)
H2O + O2 + N1-Acetylspermidine => H2O2 + 3-Aminopropanal + N-Acetylputrescine (rxn09878; gapfilling)
Acetyl-CoA + Spermine => CoA + H+ + N1-Acetylspermine (rxn09880; gapfilling)
O-Acetyl-L-serine + Selenide <=> Acetate + H+ + L-Selenocysteine (rxn09886; gapfilling)
2,3-Dihydroxy-3-methylvalerate <=> H2O + (R)-2-Oxo-3-methylpentanoate (rxn09889; gapfilling)
H2O + NAD + L-Isoleucine <=> NADH + NH3 + H+ + (R)-2-Oxo-3-methylpentanoate (rxn09896; gapfilling)
ATP + 2 L-Threonine => ADP + Phosphate + H+ + Thr-Thr (rxn09898; gapfilling)
ATP + L-Alanine + L-Valine => ADP + Phosphate + H+ + Ala-Val (rxn09899; gapfilling)
ATP + L-Serine + L-Valine => ADP + Phosphate + H+ + Ser-Val (rxn09900; gapfilling)
ATP + Glycine + L-Leucine => ADP + Phosphate + H+ + Gly-Leu (rxn09901; gapfilling)
ATP + L-Serine + L-Leucine => ADP + Phosphate + H+ + Ser-Leu (rxn09902; gapfilling)
ATP + L-Alanine + L-Leucine => ADP + Phosphate + H+ + Ala-Leu (rxn09903; gapfilling)
ATP + L-Leucine + L-Threonine => ADP + Phosphate + H+ + Thr-Leu (rxn09904; gapfilling)
ATP + L-Alanine + L-Isoleucine => ADP + Phosphate + H+ + Ala-Ile (rxn09905; gapfilling)
ATP + L-Serine + L-Isoleucine => ADP + Phosphate + H+ + Ser-Ile (rxn09906; gapfilling)
ATP + Glycine + L-Methionine => ADP + Phosphate + H+ + Gly-Met (rxn09907; gapfilling)
ATP + Glycine + L-Alanine => ADP + Phosphate + H+ + L-alanylglycine (rxn09908; gapfilling)
ATP + L-Alanine + L-Methionine => ADP + Phosphate + H+ + Ala-Met (rxn09909; gapfilling)
ATP + L-Serine + L-Methionine => ADP + Phosphate + H+ + Ser-Met (rxn09910; gapfilling)
ATP + L-Methionine + L-Threonine => ADP + Phosphate + H+ + Thr-Met (rxn09911; gapfilling)
ATP + 2 L-Methionine => ADP + Phosphate + H+ + Met-Met (rxn09912; gapfilling)
ATP + Glycine + L-Phenylalanine => ADP + Phosphate + H+ + Gly-Phe (rxn09913; gapfilling)
ATP + L-Alanine + L-Phenylalanine => ADP + Phosphate + H+ + Ala-Phe (rxn09914; gapfilling)
ATP + L-Serine + L-Phenylalanine => ADP + Phosphate + H+ + Ser-Phe (rxn09915; gapfilling)
ATP + L-Phenylalanine + L-Threonine => ADP + Phosphate + H+ + Thr-Phe (rxn09916; gapfilling)
ATP + L-Methionine + L-Phenylalanine => ADP + Phosphate + H+ + Met-Phe (rxn09917; gapfilling)
ATP + Glycine + L-Tyrosine => ADP + Phosphate + H+ + Gly-Tyr (rxn09918; gapfilling)
ATP + Glycine + L-Serine => ADP + Phosphate + H+ + L-Serylglycine (rxn09919; gapfilling)
ATP + L-Alanine + L-Tyrosine => ADP + Phosphate + H+ + Ala-Tyr (rxn09920; gapfilling)
ATP + L-Serine + L-Tyrosine => ADP + Phosphate + H+ + Ser-Tyr (rxn09921; gapfilling)
ATP + L-Methionine + L-Tyrosine => ADP + Phosphate + H+ + Met-Tyr (rxn09922; gapfilling)
ATP + L-Alanine + L-Tryptophan => ADP + Phosphate + H+ + Ala-Trp (rxn09923; gapfilling)
ATP + L-Serine + L-Tryptophan => ADP + Phosphate + H+ + Ser-Trp (rxn09924; gapfilling)
ATP + Glycine + L-Glutamine => ADP + Phosphate + H+ + Gly-Gln (rxn09925; gapfilling)
ATP + L-Alanine + L-Glutamine => ADP + Phosphate + H+ + Ala-Gln (rxn09926; gapfilling)
ATP + L-Glutamine + L-Serine => ADP + Phosphate + H+ + Ser-Gln (rxn09927; gapfilling)
ATP + L-Glutamine + L-Threonine => ADP + Phosphate + H+ + Thr-Gln (rxn09928; gapfilling)
ATP + L-Alanine + L-Asparagine => ADP + Phosphate + H+ + Ala-Asn (rxn09929; gapfilling)
ATP + Glycine + L-Threonine => ADP + Phosphate + H+ + Thr-Gly (rxn09930; gapfilling)
ATP + L-Alanine + L-Histidine => ADP + Phosphate + H+ + Ala-His (rxn09931; gapfilling)
ATP + L-Serine + L-Histidine => ADP + Phosphate + H+ + Ser-His (rxn09932; gapfilling)
ATP + L-Methionine + L-Histidine => ADP + Phosphate + H+ + Met-His (rxn09933; gapfilling)
ATP + L-Alanine + L-Serine => ADP + Phosphate + H+ + Ser-Ala (rxn09935; gapfilling)
ATP + L-Alanine + L-Serine => ADP + Phosphate + H+ + Ala-Ser (rxn09936; gapfilling)
ATP + 2 L-Serine => ADP + Phosphate + H+ + Ser-Ser (rxn09937; gapfilling)
ATP + Glycine + L-Cysteine => ADP + Phosphate + H+ + Gly-Cys (rxn09938; gapfilling)
trdrd + L-methionine R-oxide <=> H2O + L-Methionine + trdox (rxn09940; gapfilling)
H2O2 + L-Methionine <=> H2O + L-methionine R-oxide (rxn09941; gapfilling)
H2O2 + L-Methionine <=> H2O + L-Methionine S-oxide (rxn09942; gapfilling)
MTTL + O-Succinyl-L-homoserine <=> Succinate + L-Methionine + H+ (rxn09948; gapfilling)
2 Acetyl-CoA + Spermine => 2 CoA + 2 H+ + N1,N12-Diacetylspermine (rxn09949; gapfilling)
L-Aspartate + 4-methylthio 2-oxobutyrate <=> Oxaloacetate + L-Methionine (rxn09950; gapfilling)
H2O + NAD + Pentadecanal <=> NADH + 2 H+ + pentadecanoate (C15:0) (rxn09961; gapfilling)
H2O + Phytate => Phosphate + H+ + Inositol 1,3,4,5,6-pentakisphosphate (rxn09991; gapfilling)
Heme + 2 L-Cysteine <=> C15817 (rxn10001; gapfilling)
CTP + L-Cysteine + 4-phosphopantothenate => Phosphate + H+ + CDP + (R)-4'-Phosphopantothenoyl-L-cysteine (rxn10003; gapfilling)
L-Glutamine + H+ + ribose-5-phosphate + Glyceraldehyde3-phosphate <=> Pyridoxal phosphate + unknown 2 (rxn10005; gapfilling)
Fe+2 + Sirochlorin <=> 3 H+ + Siroheme (rxn10007; gapfilling)
ATP + CoA + Fatty acid (Iso-C16:1) => PPi + AMP + H+ + Iso-C16:1 CoA (rxn10019; gapfilling)
ATP + CoA + Fatty acid (Anteiso-C17:1) => PPi + AMP + H+ + Anteiso-C17:1 CoA (rxn10020; gapfilling)
ATP + CoA + Fatty acid (Iso-C17:1) => PPi + AMP + H+ + Iso-C17:1 CoA (rxn10021; gapfilling)
11 NADPH + 16 H+ + 6 Malonyl-CoA + 2-Methylbutyryl-CoA => 5 H2O + 11 NADP + 7 CoA + 6 CO2 + Fatty acid (Anteiso-C17:1) (rxn10026; gapfilling)
11 NADPH + 16 H+ + 6 Malonyl-CoA + Isobutyryl-CoA => 5 H2O + 11 NADP + 7 CoA + 6 CO2 + Fatty acid (Iso-C16:1) (rxn10034; gapfilling)
13 NADPH + Acetyl-CoA + 19 H+ + 7 Malonyl-CoA => 6 H2O + 13 NADP + 8 CoA + 7 CO2 + hexadecenoate (rxn10036; gapfilling)
11 NADPH + 16 H+ + 6 Malonyl-CoA + Isovaleryl-CoA => 5 H2O + 11 NADP + 7 CoA + 6 CO2 + Fatty acid (Iso-C17:1) (rxn10038; gapfilling)
ATP + Deoxyinosine => ADP + H+ + dIMP (rxn10055; gapfilling)
NAD + GTP => NADP + GDP + H+ (rxn10056; gapfilling)
NAD + dATP <=> NADP + H+ + dADP (rxn10057; gapfilling)
NAD + dGTP <=> NADP + H+ + dGDP (rxn10058; gapfilling)
NAD + dCTP <=> NADP + H+ + dCDP (rxn10059; gapfilling)
FAD + H+ + Choline <=> Betaine aldehyde + FADH2 (rxn10062; gapfilling)
H2O + NAD + FAD + Butyryl-CoA <=> NADH + Acetoacetyl-CoA + FADH2 (rxn10074; gapfilling)
Undecaprenyl-diphospho N-acetylglucosamine-N-acetylmannosaminuronate-N-acetamido-4,6-dideoxy-D-galactose <=> Bactoprenyl diphosphate + Enterobacterial common antigen polysaccharide (Ecoli) (rxn10078; gapfilling)
2 UDP-glucose + 4 H+ + 2 CDPethanolamine + 3 CMP-KDO + kdo2-lipid a + 3 ADP-L-glycero-D-manno-heptose <=> 3 ADP + 2 UDP + 3 CMP + 2 CDP + lipopolysaccharide (Ecoli) (rxn10088; gapfilling)
NADPH + Dodecanoyl-ACP + Malonyl-acyl-carrierprotein- => NADP + CO2 + HMA + ACP (rxn10100; gapfilling)
2 NADH + Acetyl-CoA + 2 H+ => 2 NAD + CoA + Ethanol (rxn10139; gapfilling)
ATP + L-Lysine + Phosphatidylglycerol dihexadecanoyl => PPi + AMP + H+ + Palmitoyllysylphophatidylglycerol (rxn10325; gapfilling)
ATP + L-Lysine + Phosphatidylglycerol ditetradecanoyl => PPi + AMP + H+ + Myristoyllysylphophatidylglycerol (rxn10326; gapfilling)
ATP + L-Lysine + Phosphatidylglycerol dioctadecanoyl => PPi + AMP + H+ + Stearoyllysylphophatidylglycerol (rxn10327; gapfilling)
ATP + L-Lysine + Diisoheptadecanoylphosphatidylglycerol => PPi + AMP + H+ + Isoheptadecanoyllysylphophatidylglycerol (rxn10328; gapfilling)
ATP + L-Lysine + Dianteisoheptadecanoylphosphatidylglycerol => PPi + AMP + H+ + Anteisoheptadecanoyllysylphophatidylglycerol (rxn10329; gapfilling)
ATP + L-Lysine + Diisotetradecanoylphosphatidylglycerol => PPi + AMP + H+ + Isotetradecanoyllysylphophatidylglycerol (rxn10330; gapfilling)
ATP + L-Lysine + Diisopentadecanoylphosphatidylglycerol => PPi + AMP + H+ + Isopentadecanoyllysylphophatidylglycerol (rxn10331; gapfilling)
ATP + L-Lysine + Dianteisopentadecanoylphosphatidylglycerol => PPi + AMP + H+ + Anteisopentadecanoyllysylphophatidylglycerol (rxn10332; gapfilling)
ATP + L-Lysine + Diisohexadecanoylphosphatidylglycerol => PPi + AMP + H+ + Isohexadecanoyllysylphophatidylglycerol (rxn10333; gapfilling)
Phosphate + branching glycogen <=> Glucose-1-phosphate + glycogen(n-1)branch (rxn10363; gapfilling)
10-Formyltetrahydrofolate + uridine 5''-diphospho- <=> Tetrahydrofolate + uridine 5''-diphospho-one (rxn10381; gapfilling)
H+ + Undecaprenylphosphate + uridine 5''-diphospho-one <=> UDP + undecaprenyl phosphate-4-amino-4-formyl-L-arabinose (rxn10382; gapfilling)
GTP + L-Lactate => GDP + H+ + 2-phospho-L-lactate (rxn10420; gapfilling)
H+ + Riboflavin <=> 5-hydroxybenzimidazole + unknown riboflavin degradation product (rxn10423; gapfilling)
NADH + H+ + L-Cysteine + 7-oxoheptanoic acid <=> NAD + L-Serine + 7-mercaptoheptanoic acid (rxn10424; gapfilling)
H+ + dATP + dAMP <=> 2 dADP (rxn10427; gapfilling)
Adenosylcobinamide-GDP + N1-(alpha-D-ribosyl)-5-hydroxybenzimidazole <=> 3 H+ + GMP + Adenosylcobalamin-HBI (rxn10429; gapfilling)
H2O + Acetyl-CoA + 2-oxohexanedioic acid => CoA + H+ + (R)-(homo)2citrate (rxn10433; gapfilling)
Acetyl-CoA + 2-Oxoglutarate => CoA + H+ + trans-homoaconitate (rxn10434; gapfilling)
H2O + Acetyl-CoA + 2-oxoheptanedioic acid => CoA + H+ + (R)-(homo)3citrate (rxn10435; gapfilling)
H2O + Acetyl-CoA + 2-oxooctanedioic acid <=> Glycerate + Pimeloyl-CoA (rxn10436; gapfilling)
H+ + 2-oxooctanedioic acid => CO2 + 7-oxoheptanoic acid (rxn10437; gapfilling)
H+ + 2,3-O-phytanyl-sn-glycero-1-phosphoserine => CO2 + 2,3-O-phytanyl-sn-glycero-1-phosphoethanolamine (rxn10440; gapfilling)
8 NADPH + 8 H+ + 2,3-di-O-geranyl-sn-glycerol-1-phospho-3'-sn-glycerol <=> 8 NADP + 2,3-di-O-phytanyl-sn-glycerol-1-phospho-3'-sn-glycerol (rxn10441; gapfilling)
Acetyl-CoA + L-beta-Lysine => CoA + H+ + N-epsilon-acetyl-beta-lysine (rxn10445; gapfilling)
Glycerol-3-phosphate + CDP-2,3-digeranylgeranyl-sn-glycerol <=> CMP + H+ + 2,3-di-O-geranyl-sn-glycerol-1-phospho-3'-sn-glycerol phosphate (rxn10454; gapfilling)
Glycerol-3-phosphate + CDP-2-O-(3'-hydroxy)geranyl-3-O-geranyl-sn-glycerol <=> CMP + H+ + 2-O-(3'-hydroxy)geranyl-3-O-geranyl-sn-glycerol-1-phospho-3'-sn-glycerol phosphate (rxn10455; gapfilling)
CTP + digeranylgeranylglyceryl phosphate => PPi + CDP-2,3-digeranylgeranyl-sn-glycerol (rxn10456; gapfilling)
H2O + cis-Homoaconitate <=> threo-isohomocitrate (rxn10472; gapfilling)
H2O + sulfoethylcysteine <=> NH3 + Pyruvate + CoM (rxn10479; gapfilling)
NADH + 2 Cob(II)yrinate diamide <=> NAD + H+ + 2 Cob(I)yrinate diamide (rxn10482; gapfilling)
H2O + 2 ATP + 2 L-Glutamine + Cobyrinate => 2 ADP + PPi + 2 L-Glutamate + H+ + Cob(II)yrinate diamide (rxn10483; gapfilling)
H2O + 2,3-di-O-geranyl-sn-glycerol-1-phospho-3'-sn-glycerol phosphate => Phosphate + 2,3-di-O-geranyl-sn-glycerol-1-phospho-3'-sn-glycerol (rxn10487; gapfilling)
H2O + 2-O-(3'-hydroxy)geranyl-3-O-geranyl-sn-glycerol-1-phospho-3'-sn-glycerol phosphate => Phosphate + 2-O-(3'-hydroxy)geranyl-3-O-geranyl-sn-glycerol-1-phospho-3'-sn-glycerol (rxn10488; gapfilling)
3,7-dideoxy-D-threo-hepto-2,6-diulosonate <=> 5-Dehydroquinate (rxn10492; gapfilling)
NADH + H+ + 6-deoxy-5-ketofructose 1-phosphate <=> NAD + 6-deoxy-5-ketomannitol 1-phosphate (rxn10493; gapfilling)
NADH + H+ + 4,5-diketo-6-deoxyfructose 1-phosphate <=> NAD + 6-deoxy-5-ketofructose 1-phosphate (rxn10494; gapfilling)
(CH3)2NH + CoM <=> Methyl CoM + monomethylamine (rxn10496; gapfilling)
H2O + 2 NADP + p-hydroxyphenylpyruvate + 4--1-D-Ribitylamino-5-aminouracil <=> 2 NADPH + NH3 + 2 H+ + Oxalate + 7,8-didemethyl-8-hydroxy-5-deazariboflavin (rxn10499; gapfilling)
NADH + H+ + coenzyme F430 precursor 2 <=> NAD + coenzyme f430 precursor 3 (rxn10510; gapfilling)
coenzyme f430 precursor 3 <=> 15,17-seco-F430-17-acid (rxn10511; gapfilling)
H+ + formylmethanofuran b + tetrahydrosarcinapterin <=> formyltetrahydrosarcinapterin + methanofuran b (rxn10522; gapfilling)
Isopentenyldiphosphate + 3-hydroxy-farnesyl diphosphate => PPi + H+ + 3-hydroxy-geranylgeranyl diphosphate (rxn10523; gapfilling)
H2O + Glycogen <=> D-Glucose + glycogen(n-1) (rxn10533; gapfilling)
Isopentenyldiphosphate + 3-hydroxy-geranyl diphsophate => PPi + H+ + 3-hydroxy-farnesyl diphosphate (rxn10538; gapfilling)
L-Glutamate + GTP + H4MPT => Phosphate + GDP + H+ + tetrahydrosarcinapterin (rxn10544; gapfilling)
ATP + 7,8-dihydropterin-6-ylmethyl-1-(4-aminophenyl)-1-deoxy-5-[1-A-D-ribofuranosyl 5'-diphosphate]-D-ribitol => ADP + 7,8-dihydropterin-6-ylmethyl-1-(4-aminophenyl)-1-deoxy-5-[1-A-D-ribofuranosyl 5'-triphosphate]-D-ribitol (rxn10548; gapfilling)
S-Adenosyl-L-methionine + monomethylated 7,8-dihydromethanoterin <=> S-Adenosyl-homocysteine + H+ + 7,8-Dihydromethanopterin (rxn10551; gapfilling)